S-nitro-N-acetylpenicillamine
Rattus norvegicus, Comparative Toxicogenomics Database, MeSH C110881

S-nitro-N-acetylpenicillamine results in increased activity of protein:
- Fosb, Jun, Junb (PMID 15949472)
- Slc12a2 (PMID 25817889)

S-nitro-N-acetylpenicillamine results in increased secretion of protein:
- Calca (PMID 16942474)

S-nitro-N-acetylpenicillamine results in increased nitrosation of protein:
- Casp3 (PMID 15623433)

Interactions in context:
- Topiramate inhibits the reaction [S-nitro-N-acetylpenicillamine results in increased secretion of CALCA protein] (PMID 16942474)
- Mercuric Chloride inhibits the reaction [S-nitro-N-acetylpenicillamine inhibits the reaction [Doxorubicin results in increased activity of and results in increased cleavage of CASP3 protein]] (PMID 15623433)
- S-nitro-N-acetylpenicillamine inhibits the reaction [Doxorubicin results in increased activity of and results in increased cleavage of CASP3 protein] (PMID 15623433)
- S-nitro-N-acetylpenicillamine results in increased phosphorylation of and results in increased expression of SLC12A2 protein (PMID 25817889)
- S-nitro-N-acetylpenicillamine results in increased activity of [SMAD4 protein binds to SMAD3 protein] (PMID 15949472)
